One subsystem of iECED1_1282, a genome-scale metabolic model of Escherichia coli ED1a: 6 reactions and 8 genes.

1. Glutaminase, EC 6.3.5.2, 4.3.3.6, 6.3.5.5, 1.4.7.1, 6.3.5.4, 3.5.1.2, 6.3.4.2, 1.4.1.13, 3.5.1.38
   L-Glutamine + H2O => L-Glutamate + Ammonium  (periplasm)
   Genes: ansB

2. Glutamate Decarboxylase, EC 4.1.1.15
   L-Glutamate + H+ => 4-Aminobutanoate + CO2  (cytosol)
   Genes: gadB

3. Glutamate dehydrogenase (NADP), EC 1.4.1.13, 1.4.1.3, 1.4.1.4
   L-Glutamate + H2O + NADP+ <=> 2-Oxoglutarate + H+ + NADPH + Ammonium  (cytosol)
   Genes: gdhA

4. Glutamate synthase (NADPH), EC 1.4.1.13
   2-Oxoglutarate + L-Glutamine + H+ + NADPH => 2 L-Glutamate + NADP+  (cytosol)
   Genes: gltB and gltD

5. Glutamine synthetase, EC 6.3.1.2
   ATP + L-Glutamate + Ammonium => ADP + L-Glutamine + H+ + Phosphate  (cytosol)
   Genes: glnA

6. Glutaminase, EC 6.3.5.2, 4.3.3.6, 6.3.5.5, 1.4.7.1, 6.3.5.4, 3.5.1.2, 6.3.4.2, 1.4.1.13, 3.5.1.38
   L-Glutamine + H2O => L-Glutamate + Ammonium  (cytosol)
   Genes: pabB or ybaS

Genes: gadB, gdhA, pabB, ybaS, ansB, glnA, gltB, gltD

Subsystem: Glutamate Metabolism